KRT72 (Homo sapiens): relations recorded in Comparative Toxicogenomics Database
This database curates links between chemicals and genes. Its gene-to-gene pairs are inferred by rule, often only because both genes are linked to the same chemical, so the cited papers may not show a direct effect.

KRT72 has its expression controlled by ESR2.
KRT72 is affected by 17beta-estradiol [PMID 20404318]; 4,4'-sulfonyldiphenol [PMID 31601247]; CGP 52608 [PMID 28238834]; aflatoxin B1 [PMID 27153756]; atrazine [PMID 22378314]; benzo[a]pyrene [PMID 27901495]; bisphenol A [PMID 27156127]; disodium selenite [PMID 18175754]; endosulfan [PMID 26615145]; folic acid [PMID 21867686].
KRT72 is in a complex with ESR1; RORA.